MNXR117812: dTDP-(2R,4S,6S)-4,6-dihydroxy-2,4-dimethyloxan-3-one 4-ketoreductase

Reaction: dTDP-4-dehydro-3-C-methyl-2,6-dideoxy-alpha-D-glucose + 3 H(+) + NADPH = NADP(+) + dTDP-beta-D-mycarose
Mass and charge balanced.
Compounds:
- dTDP-4-dehydro-3-C-methyl-2,6-dideoxy-alpha-D-glucose (MNXM11454; metacycM:CPD-13958), C17H24N2O14P2, charge -2, SMILES CC1=CN([C@H]2C[C@H](O)[C@@H](COP(=O)([O-])OP(=O)([O-])O[C@@H]3C[C@](C)(O)C(=O)[C@@H](C)O3)O2)C(=O)NC1=O
- H(+) (MNXM1; mnx:PROTON), H, charge 1, SMILES [H+]
- NADPH (MNXM738702; chebi:57783), C21H26N7O17P3, charge -4, SMILES NC(=O)C1=CN([C@@H]2O[C@H](COP(=O)([O-])OP(=O)([O-])OC[C@H]3O[C@@H](N4C=NC5=C4N=CN=C5N)[C@H](OP(=O)([O-])[O-])[C@@H]3O)[C@@H](O)[C@H]2O)C=CC1
- NADP(+) (MNXM5; chebi:58349), C21H25N7O17P3, charge -3, SMILES NC(=O)C1=CC=C[N+]([C@@H]2O[C@H](COP(=O)([O-])OP(=O)([O-])OC[C@H]3O[C@@H](N4C=NC5=C4N=CN=C5N)[C@H](OP(=O)([O-])[O-])[C@@H]3O)[C@@H](O)[C@H]2O)=C1
- dTDP-beta-D-mycarose (MNXM8568; chebi:32337), C17H28N2O14P2, charge 0, SMILES CC1=CN([C@H]2C[C@H](O)[C@@H](COP(=O)(O)OP(=O)(O)O[C@@H]3C[C@](C)(O)[C@H](O)[C@@H](C)O3)O2)C(=O)NC1=O
EC numbers: 1.1.1; 1.1.1.-

The same reaction in each source database:
- MetaCyc RXN-12932: dTDP-alpha-D-mycarose + NADP+ <= dTDP-4-dehydro-3-C-methyl-2,6-dideoxy-alpha-D-glucose + NADPH + H+
- ModelSEED rxn23257 (dTDP-(2R,4S,6S)-4,6-dihydroxy-2,4-dimethyloxan-3-one 4-ketoreductase; RXN-12932.c): NADP + dTDP-beta-D-mycarose = NADPH + H+ + dTDP-(2R,4S,6S)-4,6-dihydroxy-2,4-dimethyloxan-3-one
